Automatic matches of the figure's words to Homo sapiens gene names (unchecked): NRG1, TOP2B, PER2

Caption: HER2 signaling pathways in cancer cell and cardiac myocyte. (A) In cancer cells, the HER2 signaling pathway is activated via different mechanisms. Trastuzumab and lapatinib block HER2 signaling at different levels. (B) In cardiac myocytes, HER2 signaling is involved in pro-survival pathways, which can be blocked by HER2-targeted therapies. HER2: human epidermal receptor 2; ErbB4: erythroblastic leukemia viral oncogene B receptors; NRG-1: neuregulin-1 ligand; TK: tyrosine kinase; MAP-RAS-ERK: mitogen-activated protein kinase-rate sarcoma virus oncogene-extracellular signal-regulated kinase; PI3K-AKT: phosphatidylinositol 3-kinase-protein kinase B; JAK-STAT: Janus kinase-signal transducer and activator of transcription protein; Top-2B: topoisomerase-2 beta isoform; DOX: doxorubicin; ROS: reactive oxygen species
Paper: Heart Failure in Relation to Tumor-Targeted Therapies and Immunotherapies. Tolulope A. Agunbiade, et al. Methodist Debakey Cardiovasc J. 2019 Oct-Dec;15(4):250-257. PMC6977568, F1
Pathway figure: HER2 signaling pathways in cancer cell and cardiac myocyte
